Pathway figure: MiR-204-mediated regulatory mechanism in chicken granulosa cell (GC) proliferation, apoptosis, and autophagy
Paper: High Expression of miR-204 in Chicken Atrophic Ovaries Promotes Granulosa Cell Apoptosis and Inhibits Autophagy. Zhifu Cui, et al. Front Cell Dev Biol. 2020;8:580072. PMC7676916, F10
Text mining of the figure suggests these Homo sapiens genes: TRPM3, MTOR, ULK1, FOXK2

Caption: Schematic model of miR-204-mediated regulatory mechanism in chicken granulosa cell (GC) proliferation, apoptosis, and autophagy. miR-204 promotes GC apoptosis by repressing Forkhead box K2 (FOXK2) via the phosphoinositide 3-kinase (PI3K)/AKT/mammalian target of rapamycin (mTOR) regulation pathway and inhibits autophagy by impeding the transient receptor potential melastatin 3 (TRPM3)/AMP-activated protein kinase (AMPK)/ULK pathway.
